dihydroconiferyl alcohol glucoside (cpd25087) in ModelSEED biochemistry

formula C16H24O8, charge 0, mass 344.0; SMILES COc1cc(CCCO)ccc1O[C@@H]1O[C@H](CO)[C@@H](O)[C@H](O)[C@H]1O; InChIKey QFYFLJZBZITPGX-IBEHDNSVSA-N

Synonyms: dihydroconiferyl alcohol-4-O-beta-D-glucopyranoside

MetaCyc CPD-82

Formed in:
- Dihydroconiferyl alcohol + UDP-GLUCOSE => UDP + H+ + dihydroconiferyl alcohol glucoside (rxn25629, EC 2.4.1.-)
- UDP-glucose + Dihydroconiferyl alcohol => UDP + H+ + dihydroconiferyl alcohol glucoside (rxn25630, EC 2.4.1.-)